Pathway figure: Elucidation of Melanogenesis-Associated Signaling Pathways Regulated by Argan Press Cake in B16 Melanoma Cells
Paper: Elucidation of Melanogenesis-Associated Signaling Pathways Regulated by Argan Press Cake in B16 Melanoma Cells. Thouria Bourhim, et al. Nutrients. 2021 Aug;13(8):2697. PMC8398289, F3
Candidate Homo sapiens genes, from OCR of the figure and alias matching: RAB27A, MAP3K12, CTNNB1, ATP2B1, MITF, DCT
Candidate Mus musculus genes, from OCR of the figure and alias matching: ac, Rab27a, Map3k12, Ctnnb1, Atp2b1, Mitf, Dct

Caption: Argan press-cake (APC) down-regulated genes relevant to melanogenesis. This figure is adapted from Kyoto Encyclopedia of Genes and Genomes (KEGG) Pathway for melanogenesis (Available online: https://www.genome.jp/pathway/map04916 (accessed on 15 February 2021)).
